Text mining of the figure suggests these Mus musculus genes: Tgfbr2, Smad2, Smad3, Ar, Atr

Caption: TGF-β signalling pathway and Ang II effects via AT1-R and AT2-R receptors. Ang II—angiotensin II; AT1R—angiotensin type I receptor; AT2R—angiotensin type II receptor; CTGF—connective tissue growth factor; ECM—extracellular matrix; MAPK—mitogen-activated protein kinase; MMP—matrix metalloproteinase; NOX—nicotinamide adenine dinucleotide phosphate oxidase; PAI-1—plasminogen activator inhibitor 1; ROS—reactive oxygen species; Smad 2/3—Smad family member 2/3; TGF-β—transforming growth factor β; TGFβR1,-2,-3—transforming growth factor receptor β1,-2,-3.
Paper: A Review of the Molecular Mechanisms Underlying Cardiac Fibrosis and Atrial Fibrillation. Grażyna Sygitowicz, et al. J Clin Med. 2021 Oct;10(19):4430. PMC8509789, F1
Pathway figure: Review of the Molecular Mechanisms Underlying Cardiac Fibrosis and Atrial Fibrillation
